bis(4-acetamidophenyl) 1-prolylpyrrolidine-2-phosphonate
Homo sapiens, Comparative Toxicogenomics Database, MeSH C118220

Bis(4-acetamidophenyl) 1-prolylpyrrolidine-2-phosphonate results in decreased activity of protein:
- DPP4 (PMID 17287297)
